Reactions of EC class 7.1.2 outside named pathways (BKMS-react)

- H+-transporting two-sector ATPase (EC 7.1.2.2): ATP + H2O + n Na+[side 1] = ADP + phosphate + n Na+[side 2]
   note: natural substrates
   ids: MetaCyc 3.6.3.15-RXN,RXN-17739; BRENDA BR22807
- P-type H+-exporting transporter (EC 7.1.2.1); H+-transporting two-sector ATPase (EC 7.1.2.2): 2'-deoxy-ATP + H2O = 2'-deoxy-ADP + phosphate + H+/out
   note: natural substrates
   ids: MetaCyc RXN-14214; SABIO-RK 7302; BRENDA BS141408
- H+-transporting two-sector ATPase (EC 7.1.2.2): ATP + H2O + Fe2+/in = ADP + phosphate + Fe2+/out
   note: natural substrates
   ids: BRENDA BS413282
- H+-transporting two-sector ATPase (EC 7.1.2.2): ATP + H2O + phosphate/out = ADP + phosphate + phosphate/in
   note: natural substrates
   ids: BRENDA BS190114